apaziquone
Homo sapiens, Comparative Toxicogenomics Database, MeSH C060817

Interactions in context:
- SLC2A1 protein results in decreased susceptibility to apaziquone (PMID 17520257)
